Causal activity model. Organism: Mus musculus.

1. activity of Clec14a [mutant phenotype: PMID 27991863]
   is causally upstream of or within, positive effect (+) step 2 (vascular endothelial growth factor receptor-3 signaling pathway) [mutant phenotype: PMID 27991863]
2. vascular endothelial growth factor receptor-3 signaling pathway
   occurs in: endothelial cell [PMID 27991863]
3. activity of Clec14a [mutant phenotype: PMID 27991863]
   is causally upstream of or within, negative effect (-) step 4 (vascular endothelial growth factor receptor-2 signaling pathway) [mutant phenotype: PMID 27991863]
4. vascular endothelial growth factor receptor-2 signaling pathway
   occurs in: endothelial cell [PMID 27991863]

Gene products: Clec14a

Model: Carbohydrate-binding protein CLEC14A regulates VEGFR-2- and VEGFR-3-dependent signals during angiogenesis and lymphangiogenesis - PMID:27991863 - KRC